Sirolimus
Macaca mulatta, Comparative Toxicogenomics Database, MeSH D020123

Interactions in context:
- RPS6KB1 protein affects the reaction [Sirolimus inhibits the reaction [Glucose results in increased secretion of INS1 protein]] (PMID 26563389)
- Sirolimus inhibits the reaction [Glucose results in increased secretion of INS1 protein] (PMID 26563389)
- Sirolimus inhibits the reaction [Rimonabant inhibits the reaction [Glucose results in increased secretion of INS1 protein]] (PMID 26563389)
